NUCB2 (Homo sapiens): relations recorded in Comparative Toxicogenomics Database
Gene-to-gene relations here were derived automatically, often by joining two papers through a shared chemical. They need not mean that one gene acts on the other.

NUCB2 has its expression controlled by NOG [PMID 27188386].
NUCB2 is affected by 17beta-hydroxy-17-methylestra-4,9,11-trien-3-one [PMID 17010196]; 2,3-dimethoxynaphthalene-1,4-dione [PMID 17547211]; 2-(2-amino-3-methoxyphenyl)chromen-4-one [PMID 20427483]; 4-hydroxyphenyl retinamide [PMID 16671099, 28973697]; Arsenic Trioxide [PMID 17547211]; Bisphenol B [PMID 34186270]; Delta(9)-tetrahydrocannabinol [PMID 18454173]; FR900359 [PMID 37730182]; N(alpha)-methyl-L-tryptophan [PMID 31054353]; N-nitrosodimethylamine [PMID 17547211]; T-2 toxin [PMID 31299295, 31863870]; acrolein [PMID 32699268]; acrylamide [PMID 28959563, 32763439]; aflatoxin M1 [PMID 30928695]; all-trans-retinoic acid [PMID 15894607]; alpha-pinene [PMID 32699268]; aristolochic acid A [PMID 33212167]; belinostat [PMID 26272509, 27188386]; benzo[a]pyrene [PMID 27901495]; bisphenol A [PMID 30903817, 37567409]; bisphenol F [PMID 34186270]; cadmium atom [PMID 17547211]; cadmium dichloride [PMID 17547211]; calcitriol [PMID 21592394]; chromium atom [PMID 17547211].
NUCB2 is affected by copper(II) sulfate [PMID 19549813]; cyclosporin A [PMID 19770486, 20106945, 21632981, 25224403, 25270620, 25562108 and 1 more]; dexamethasone [PMID 25047013]; dicrotophos [PMID 28302478]; diuron [PMID 35967413]; dorsomorphin [PMID 27188386]; doxorubicin [PMID 29803840]; entinostat [PMID 26272509, 27188386]; ethyl methanesulfonate [PMID 23649840]; ivermectin [PMID 32959892]; methyl methanesulfonate [PMID 23649840]; nickel dichloride [PMID 17547211]; ozone [PMID 32699268]; paracetamol [PMID 22230336, 29246445]; perfluorooctane-1-sulfonic acid [PMID 27153767]; pioglitazone [PMID 20427483]; potassium dichromate [PMID 17547211]; sodium arsenite [PMID 28595984, 34032870]; sunitinib [PMID 31533062]; testosterone [PMID 21592394, 33359661]; thapsigargin [PMID 22378314, 29453283]; trichostatin A [PMID 26272509, 27188386]; troglitazone [PMID 20427483]; tunicamycin [PMID 22378314, 29453283]; valproic acid [PMID 23179753, 27188386, 29154799].
NUCB2 is affected by volatile organic compound [PMID 32699268].